LEAFY COTYLEDONs: Connecting different stages of plant development
LEAFY COTYLEDONs: Connecting different stages of plant development. Chen Chen, et al. Front Plant Sci. 2022;13:916831. PMC9470955, F1

LEAFY COTYLEDONs connect different growth stages of plants and complete the generation cycle through epigenetic modification and mediating phytohormonal signaling. (A) LEAFY COTYLEDONs regulate the transition from embryogenesis to juvenile stage. PKL, PRC2, miRNA, and VAL1/VAL2 inhibit the expression of LEAFY COTYLEDONs to inhibit the GA signaling pathway. GA is antagonistic to ABA, and the expression of GA increases continuously, whereas ABA shows the opposite expression pattern during this stage. (B) LEAFY COTYLEDONs regulate the transition from juvenile to adult stage. There are potentially two pathways of how LEAFY COTYLEDONs regulate the transition from juvenile to adult stage. One is that FUS3 promotes VPC by recruiting chromatin repressors such as SWN and CLF for chromatin modification of miR156 to inhibit the expression of miR156 and then promote the expression of downstream SPLs. Another is that FUS3 regulates VPC by participating in the ethylene signaling pathway, and there may be a cross-talk between these two pathways. (C) Perennials experience vernalization from juvenile to adulthood. VAL1/2 competes with LEAFY COTYLEDONs for binding to the FLC cold memory element CME, and VAL1/2 shuts down FLC expression by recruiting PRC2 and LHP1 for chromatin modification of FLC, as LEAFY COTYLEDONs shut down expression during this period. (D) Plants enter embryonic stage after fertilization. The LEAFY COTYLEDONs are expressed sequentially, and the plant enters a new life cycle by recruiting active chromatin modifiers such as FRI and EFS to activate the expression of FLC and a series of other genes such as miR156. VAL1/2 are suppressed during this period.

Automatic matches of the figure's words to Homo sapiens gene names (unchecked): EFS
